*Other in an unnamed organism
Subsystem of  (BioModels MODEL2408040003), a genome-scale metabolic model of an unnamed organism. It holds 5 reactions.

- H2O + CO2 ⇌ H + Bicarbonate in the cytosol. HCO3 equilibration reaction (EC 4.2.1.1), no gene assigned.
- H2O + CO2 ⇌ H + Bicarbonate in the mitochondria. HCO3 equilibration reaction mitochondrial (EC 4.2.1.1), no gene assigned.
- Nicotinamide adenine dinucleotide phosphate reduced ⇌ H + NADP+ in the E.R.. NADPH demand ER, no gene assigned.
- GDP D mannose → H + GDP + Mannan in the cytosol. Mannose synthase, no gene assigned.
- Ammonium ⇌ H + Ammonia in the glycosome. nh4 Dissociation, no gene assigned.